Curated chemical-gene interactions, Comparative Toxicogenomics Database
Organism: Mus musculus

Interactions in context:
- KCNJ2 affects the susceptibility to the compound (PMID 17546530)
- NPY protein results in increased susceptibility to the compound (PMID 11454027)
- NPY1R protein results in increased susceptibility to the compound (PMID 11454027)

Effects on cell and tissue processes:
- Ketoconazole inhibits the reaction [Paclitaxel inhibits the reaction [the compound results in decreased righting reflex]] (PMID 16819505)
- Ketoconazole inhibits the reaction [Pregnenolone Carbonitrile inhibits the reaction [the compound results in decreased righting reflex]] (PMID 16819505)
- Paclitaxel inhibits the reaction [the compound results in decreased righting reflex] (PMID 16819505)
- Pregnenolone Carbonitrile inhibits the reaction [the compound results in decreased righting reflex] (PMID 16819505)
- the compound results in decreased righting reflex (PMID 16819505)

Compound: tribromoethanol (MeSH C062527)
